# Scribble_complex_DLG2-LLGL1_variant
Type: complex
Organism: Homo sapiens
Identifier: SIGNOR-C510
Members: SCRIB, LLGL1, DLG2

Targets:
- Scribble_complex_DLG2-LLGL1_variant (complex) up-regulates Cell_polarity (phenotype) (indirect). PMID 23397623